====Variant Codes;==========

1 = prpC,prpD,prpB
3 = prpC,prpD,prpB,prpE,PrpF
2 = prpC,prpD,prpB,prpE
4 = acnB,acnD
5 = 4 + 1
7 = 5 + 3
9 = some other subset of roles
-1 = no SS connection

These are the curators' notes on the SEED subsystem Methylcitrate cycle.